Npy1r (MGI:MGI:104963)
GO-CAM causal activity model. Organism: Mus musculus.

Annotated activities:
- Npy1r acts causally upstream of or within sensory perception of pain [PMID 11206547]
- Npy1r acts causally upstream of or within not feeding behavior [PMID 9861026]
- Npy1r acts causally upstream of or within regulation of multicellular organism growth [PMID 9861026]
- Npy1r acts causally upstream of or within feeding behavior [PMID 9623984]
- Npy1r acts causally upstream of or within regulation of blood pressure [PMID 9623984]
- Npy1r acts causally upstream of or within locomotory behavior [PMID 9623984]
- Npy1r acts causally upstream of or within glucose metabolic process [PMID 9861026]
- Npy1r has neuropeptide Y receptor activity [PMID 10698177]
- Npy1r has pancreatic polypeptide receptor activity [PMID 10698177]
- Npy1r has peptide YY receptor activity [PMID 10698177]